Pathway figure: Mechanical Forces Reshape Differentiation Cues That Guide Cardiomyogenesis
Paper: Mechanical Forces Reshape Differentiation Cues That Guide Cardiomyogenesis. Cassandra L. Happe, et al. Circ Res. ;118(2):296-310. PMC4743530, F3
Candidate Homo sapiens genes, from OCR of the figure and alias matching: CTNNB1, MESP1, APC

Caption: A, Schematic representation of Wnt signaling cascade and cadherin-based mechanical interactions between adjacent cells. Wnt ligand signaling through its Frizzled receptor inhibits the proteolytic degradation of β-catenin by its destruction complex, enabling cytoplasmic accumulation. Increased cytoplasmic β-catenin drives nuclear translocation and initiates expression of Wnt-related genes to modulate cardiomyogenesis. Cadherins interact with the Wnt pathway by binding β-catenin to block its cytoplasmic accumulation and subsequent nuclear translocation. B, Illustration of epithelial–mesenchymal transition (EMT) driving myocyte specification and migration. The loss of E-cadherin–based mechanical connections between cells enables cell migration and increases intracellular β-catenin pools to drive expression of EMT-related genes. APC indicates adenomatous polyposis coli; GSK3β, glycogen synthase kinase 3 β; LEF, lymphoid enhancer–binding factor; and TCF, transcription factor.
